Organism: Mus musculus

Receptors in cell-cell communication lists:
1. Sema6a (Semaphorin-6A): listed by Baccin 2020, OmniPath ligrecextra; most lists have ligand and receptor the other way round; membrane ligand; curators' verdict: not expressed

Ligand: Plxna4
Protein name: Plexin-A4